Crenezumab (USAN)
KEGG drug D10101
Also called: Crenezumab (genetical recombination) (JAN)

[Properties]
- Formula: C6348H9796N1688O2010S44
- Exact mass: 143242.3925
- Mol weight: 143330.75
- Type: Peptide Monoclonal antibody
- Sequence: (Heavy chain) EVQLVESGGG LVQPGGSLRL SCAASGFTFS SYGMSWVRQA PGKGLELVAS INSNGGSTYY PDSVKGRFTI SRDNAKNSLY LQMNSLRAED TAVYYCASGD YWGQGTTVTV SSASTKGPSV FPLAPCSRST SESTAALGCL VKDYFPEPVT VSWNSGALTS GVHTFPAVLQ SSGLYSLSSV VTVPSSSLGT KTYTCNVDHK PSNTKVDKRV ESKYGPPCPP CPAPEFLGGP SVFLFPPKPK DTLMISRTPE VTCVVVDVSQ EDPEVQFNWY VDGVEVHNAK TKPREEQFNS TYRVVSVLTV LHQDWLNGKE YKCKVSNKGL PSSIEKTISK AKGQPREPQV YTLPPSQEEM TKNQVSLTCL VKGFYPSDIA VEWESNGQPE NNYKTTPPVL DSDGSFFLYS RLTVDKSRWQ EGNVFSCSVM HEALHNHYTQ KSLSLSLG (Light chain) DIVMTQSPLS LPVTPGEPAS ISCRSSQSLV YSNGDTYLHW YLQKPGQSPQ LLIYKVSNRF SGVPDRFSGS GSGTDFTLKI SRVEAEDVGV YYCSQSTHVP WTFGQGTKVE IKRTVAAPSV FIFPPSDEQL KSGTASVVCL LNNFYPREAK VQWKVDNALQ SGNSQESVTE QDSKDSTYSL SSTLTLSKAD YEKHKVYACE VTHQGLSSPV TKSFNRGEC (Disulfide bridge: H22-H96, H126-L219, H139-H195, H218-H'218, H221-H'221, H253-H313, H359-H417, H'22-H'96, H'126-L'219, H'139-H'195, H'253-H'313, H'359-H'417, L23-L93, L139-L199, L'23-L'199)

[Efficacy]
- Dementia therapeutic agent

[Targets]
- Amyloid beta

[Comment]
- Treatment of Alzheimer's disease

[Cross-references]
- CAS: 1095207-05-8
- PubChem: 135626819
